KLC2: innate immunity interactions
Curated in InnateDB. Organism: Homo sapiens.

- APP physically associates with KLC2 (physical association). protein array, PMID 21832049